Reaction: UDP + naringin + H(+) = UDP-beta-L-rhamnose + (2S)-naringenin 7-O-beta-D-glucoside
Mass and charge balanced.
Compounds:
- UDP (MNXM1102128; chebi:58223), C9H11N2O12P2, charge -3, SMILES O=C1C=CN([C@@H]2O[C@H](COP(=O)([O-])OP(=O)([O-])[O-])[C@@H](O)[C@H]2O)C(=O)N1
- naringin (MNXM1371333; chebi:28819), C27H32O14, charge 0, SMILES C[C@@H]1O[C@@H](O[C@H]2[C@H](OC3=CC(O)=C4C(=O)C[C@@H](C5=CC=C(O)C=C5)OC4=C3)O[C@H](CO)[C@@H](O)[C@@H]2O)[C@H](O)[C@H](O)[C@H]1O
- H(+) (MNXM1; mnx:PROTON), H, charge 1, SMILES [H+]
- UDP-beta-L-rhamnose (MNXM1104675; chebi:83836), C15H22N2O16P2, charge -2, SMILES C[C@@H]1O[C@H](OP(=O)([O-])OP(=O)([O-])OC[C@H]2O[C@@H](N3C=CC(=O)NC3=O)[C@H](O)[C@@H]2O)[C@H](O)[C@H](O)[C@H]1O
- (2S)-naringenin 7-O-beta-D-glucoside (MNXM1108310; chebi:28327), C21H22O10, charge 0, SMILES O=C1C[C@@H](C2=CC=C(O)C=C2)OC2=C1C(O)=CC(O[C@@H]1O[C@H](CO)[C@@H](O)[C@H](O)[C@H]1O)=C2

The same reaction in each source database:
- KEGG: Naringenin 7-O-beta-D-glucoside + UDP-L-rhamnose <=> Naringin + UDP
- MetaCyc: UDP-beta-L-rhamnose + prunin => H+ + UDP + naringin
- SABIO-RK: UDP-L-rhamnose + Naringenin 7-O-beta-D-glucoside = UDP + Naringin
- ModelSEED: UDP-L-rhamnose + Prunin = UDP + Naringin

Names: UDP-L-rhamnose:flavanone-7-O-glucoside 2''-O-alpha-L-rhamnosyltransferase; 2''-O-beta-L-rhamnosyltransferase; R06820; UDP-L-rhamnose:flavanone-7-O-glucoside; flavanone 7-O-glucoside 2''-O-beta-L-rhamnosyltransferase
EC numbers: 2.4.1.236 (flavanone 7-O-glucoside 2''-O-beta-L-rhamnosyltransferase)
Source identifiers: KEGG R06820, MetaCyc RXN-5002, SABIO-RK 6395, ModelSEED rxn04635
MetaNetX MNXR151301
